Reaction: H+ + NADPH + 10-Oxogeraniol <-> NADP+ + 10-Hydroxygeraniol (SABIO-RK)
KEGG Reaction: R09928
MetaNetX Reaction: MNXR150691
Rhea Reaction: 32604
MetaCyc Reaction: RXN-9368

Rauvolfia serpentina: 8-hydroxygeraniol dehydrogenase (EC 1.1.1.324). Source: Acyclic monoterpene primary alcohol:NADP+ oxidoreductase of Rauwolfia serpentina cells: the key enzyme in biosynthesis of monoterpene alcohols (PMID 1864846).
  H+ + 10-Oxogeraniol + NADPH => NADP+ + 10-Hydroxygeraniol; tissue cell culture; rate law Ordered Bi Bi; pH 7, 25 °C; Km(10-Oxogeraniol) 0.0007 M, concentration(NADPH) 0.0001 M, Vmax 4.333e-06 mol s^-1 g^-1